(Gal)2(GlcA)1(GlcNAc)1(Xyl)1(Ser)1 (cpd21613) in ModelSEED biochemistry

KEGG G00162

Formed in:
- UDP-N-acetylglucosamine + (Gal)2(GlcA)1(Xyl)1(Ser)1 <=> UDP + (Gal)2(GlcA)1(GlcNAc)1(Xyl)1(Ser)1 (rxn39539)
Consumed in:
- UDPglucuronate + (Gal)2(GlcA)1(GlcNAc)1(Xyl)1(Ser)1 <=> UDP + (Gal)2(GlcA)2(GlcNAc)1(Xyl)1(Ser)1 (rxn39544)